A compound

Properties:
- Formula: C24H38O5
- Exact mass: 406.2719
- Mol weight: 406.55

Name of this compound: Ardisianone
KEGG compound C10298

Cross-references:
- CAS: 66398-68-3
- PubChem: 12484
- KNApSAcK: C00002793
- NIKKAJI: J18.563I
